Reaction: S-(indol-3-ylmethylisothiocyanyl)-L-cysteinylglycine + L-glutamate = indol-3-ylmethylisothiocyanate-glutathione + H2O
Mass and charge balanced.

The same reaction in each source database:
- MetaCyc: indol-3-ylmethylisothiocyanate-glutathione + H2O => S-(indol-3-ylmethylisothiocyanyl)-L-cysteinylglycine + L-glutamate
- ModelSEED: H2O + indol-3-ylmethylisothiocyanate-glutathione = L-Glutamate + S-(indol-3-ylmethylisothiocyanyl)-L-cysteinylglycine

Names: glutathione gamma-glutamate hydrolase
EC numbers: 3.4.19.13 (glutathione gamma-glutamate hydrolase)
Source identifiers: MetaCyc RXN-19578, ModelSEED rxn45831
MetaNetX MNXR164381
